Reaction: NADH + H+ + O2 + 1,4-Dichlorobenzene <-> NAD+ + 3,6-Dichloro-cis-1,2-dihydroxycyclohexa-3,5-diene (SABIO-RK)